Organism: Mus musculus
Source: miRTarBase
Content: experimentally tested microRNA to target interactions; genes are those of the organism named

Weak evidence from HITS-CLIP, PMID 21258322 (1):
- Riok2 (RIO kinase 2)

Weak evidence from HITS-CLIP, PMID 23142080 (1):
Nyap2

Weak evidence from HITS-CLIP, PMID 25083871 (1):
Slc43a2

microRNA: mmu-miR-707
